Organism: Pseudomonas aeruginosa PAO1
Source: Gene Ontology annotations (UniProt)

Activated targets (1):
- hemN (P77915), oxygen-independent coproporphyrinogen-III oxidase: target of DNA-binding transcription activator activity, direct assay, PMID 9767567

Regulon: anr regulon
Regulator gene: P23926, transcriptional regulator Anr
